# Serine/threonine-protein kinase PKH1 (PKH1, UniProt Q03407)

Organism: Saccharomyces cerevisiae S288C
EC: 2.7.11.1

## Function
Activates YPK1 by phosphorylating of a threonine residue.

## Regulation
Serine/threonine-protein kinase PKH1 activates (+) Phosphorylated protein kinase C-like 1